Organism: Pseudomonas aeruginosa PAO1
Source: Abasy Atlas

Activated targets (3):
- czcB (PA2521), resistance-nodulation-cell division (RND) divalent metal cation efflux membrane fusion protein CzcB: strong evidence
- czcC (PA2522), outer membrane protein CzcC: strong evidence
- czcA (PA2520), resistance-nodulation-cell division (RND) divalent metal cation efflux transporter CzcA: strong evidence

Repressed targets (3):
- oprD (PA0958), porin: strong evidence
- phzA1 (PA4210), phenazine biosynthesis protein: strong evidence
- lasI (PA1432), autoinducer synthesis protein LasI: strong evidence

Regulon: PA2523 regulon
Regulator gene: two-component response regulator
